Pathway figure: Anti-Sepsis Effect of Isocorydine Screened from Guizhou Ethnic Medicine is Closely Related to Upregulation of Vitamin D Receptor Expression and Inhibition of NFKB p65 Translocation into the Nucleus
Paper: The Anti-Sepsis Effect of Isocorydine Screened from Guizhou Ethnic Medicine is Closely Related to Upregulation of Vitamin D Receptor Expression and Inhibition of NFκB p65 Translocation into the Nucleus. Jing Luo, et al. J Inflamm Res. 2022;15:5649-5664. PMC9541687, F7
Candidate Mus musculus genes, from OCR of the figure and alias matching: Traf6, Ds, Vdr

Caption: Flow chart of the possible mechanism of action of isocorydine. (A) LPS activates the TLR4-NFκB signaling pathway, leading to large amounts of NFκB translocation from the cytoplasm into the nucleus and subsequent expression of pro-inflammatory cytokines such as TNF-α, IL-6, and IL-1β; meanwhile, LPS can increase vitamin D receptor (VDR) translocation from the cytoplasm into the nucleus, leading to inhibition of the expression of pro-inflammatory cytokines. (B) On the one hand, isocorydine (ICD) increases Vdr mRNA expression and VDR distribution in the nucleus. On the other hand, ICD is presumed to inhibit NFκB p65 translocation from the cytoplasm into the nucleus, because highly expressed VDR strongly interacts with NFκB p65, leading to less NFκB p65 translocation into the nucleus and subsequently, reduced release of pro-inflammatory cytokines.
